SYNCRIP
Organism: Homo sapiens
Identifier: O60506
Protein name: Heterogeneous nuclear ribonucleoprotein Q

Regulation collected from pathway and interaction resources:
ATM (Serine-protein kinase ATM) acts on SYNCRIP [SPIKE; PMID 17525332]
FGFR1 (Fibroblast growth factor receptor 1) inhibits SYNCRIP [PhosphoPoint, PhosphoSite, SIGNOR, iPTMnet, phosphoELM; PMID 12601080]
INSR (Insulin receptor) acts on SYNCRIP [HPRD, PhosphoPoint; PMID 11994298]
MYC (Myc proto-oncogene protein) activates SYNCRIP [SPIKE; PMID 17093053]
AR (Androgen receptor) regulates transcription of SYNCRIP [HTRIdb; PMID 20610535]
hsa-let-7a-3p targets the mRNA of SYNCRIP [miRTarBase; PMID 31907208]
hsa-miR-494-3p targets the mRNA of SYNCRIP [miRTarBase; PMID 24823364]
Phosphorylation at Tyr373 by FGFR1 [KEA, PhosphoSite, SIGNOR, phosphoELM; PMID 12601080]
Binding partners, no direction known: A1CF [HINT, HPRD, Lit-BM-17; PMID 11134005, 11352648]; EPRS1 [HINT, HPRD, IntAct; PMID 21220307, 22386318, 15479637]; HABP4 [Lit-BM-17, SPIKE; PMID 19523114]; HNRNPD [HINT, HPRD, Lit-BM-17, SPIKE; PMID 12674497, 35271311, 11051545, 26496610, 17145710]; HNRNPU [HINT, Lit-BM-17; PMID 26496610, 22365833]; PRMT1 [HINT, HuRI, IntAct, Lit-BM-17; PMID 12183049, 16879614, 23455924, 32296183]; PRMT8 [HINT, HuRI, IntAct, Lit-BM-17, SPIKE; PMID 33961781, 19060904, 23455924, 29892012, 26186194]; SMN1 [HPRD, SPIKE; PMID 11773003, 16189514]; SYT4 [HPRD, SPIKE; PMID 10734137, 16189514]

Intercellular roles and location: intracellular